MNXR147304: cellobiose:(acceptor) 1-oxidoreductase

Reaction: Reduced acceptor + D-cellobiono-1,5-lactone = D-cellobiose + Acceptor
Not balanced or not checked.
EC numbers: 1.1.99.18 (cellobiose dehydrogenase (acceptor))

The same reaction in each source database:
- KEGG R01443 (cellobiose:(acceptor) 1-oxidoreductase): Cellobiose + Acceptor <=> Cellobiono-1,5-lactone + Reduced acceptor
